DUMP biosynthesis in Parvibaculum lavamentivorans (strain DS-1 / DSM 13023 / NCIMB 13966)

Class: Pyrimidine metabolism

Sub-pathway: dUMP from dCTP (dUTP route)
Step 2 of 2: Deoxyuridine 5'-triphosphate nucleotidohydrolase, gene dut (Plav_3655), UniProt A7HZC0, EC 3.6.1.23
  dUTP + H2O = dUMP + diphosphate + H(+) [RHEA:10248]
  Cofactors: Mg(2+)
  Evidence for the pathway: by sequence model
